(4aS,10bR)-Noroxomaritidine <=> (-)-8-Demethylmaritidine
KEGG reaction R11759

## Equation
(4aS,10bR)-Noroxomaritidine <=> (-)-8-Demethylmaritidine

## Compounds
- (-)-8-Demethylmaritidine (C12180, C16H19NO3)
- (4aS,10bR)-Noroxomaritidine (C21405)

## Substrate-product pairs
- (-)-8-Demethylmaritidine / (4aS,10bR)-Noroxomaritidine (RC02077)

## Pathways
- Isoquinoline alkaloid biosynthesis (map00950)

## Comment
- unclear reaction
